Pathway figure: Origins and removal of ribonucleotides in DNA
Paper: Ribonucleotides in DNA: Origins, repair and consequences. Jessica S. Williams, et al. DNA Repair (Amst). ;19:27-37. PMC4065383, F2
Automatic matches of the figure's words to Homo sapiens gene names (unchecked): FEN1, C5, RNASEH1, TOP1, PCNA, DNA2, EXO1, INS

Caption: Origins and removal of ribonucleotides in DNA. (A) Incorporation and removal of ribonucleotides incorporated by RNA primase during OF synthesis and maturation. Two of the pathways by which the RNA primer synthesized by Pol α-primase is removed are displayed. RNase H2 is able to digest and remove the RNA primer up until the terminal 3′ ribonucleotide that is removed by FEN1. Alternatively, Pol δ can perform strand displacement synthesis to generate a flap that is degraded by FEN1. (B) Proofreading efficiency is determined by the balance between excision and extension. The polymerase exonuclease activity can excise ribonucleotides from the 3′ terminus in primer-template DNA, an event that is more efficient on a mismatched 3′ terminal dNMP primer than it is on an rNMP. The kinetics of proofreading (both excision and extension) by a replicative DNA polymerase in the presence of a terminal rNMP remain to be biochemically determined. (C) The ribonucleotide excision repair (RER) pathway is initiated by incision 5′ to the ribonucleotide by RNase H2. Strand displacement synthesis by the polymerase is followed by nucleolytic flap processing and ligation. There are redundant functions of the polymerases (Pol δ and Polε) as well as the nucleases (FEN1 and Exo1; Adapted from Fig. 4 in []). (D) Loss of RNase H2 activity due to deletion of RNH201 or RNase H2-deficiency in AGS leaves unrepaired genomic ribonucleotides that may become targets for Top1-cleavage and removal. The resulting unligatable DNA ends possess a 2′–3′-cyclic phosphate and a 5′-hydroxyl that may promote the formation of DNA breaks and/or recombination and cause genome instability. (Adapted from Fig. 4 in []). (E) The pathway by which RNase H2 cleavage at ribonucleotides can generate abortive ligation intermediates (adenylated 5′-RNA–DNA junctions) that require APTXHNT3 for resolution. Failure of this pathway due to deletion of HNT3 or APTX deficiency in AOA1 causes phenotypes that may reflect the persistence of adenylated RNA–DNA junctions (Adapted from Fig. 2E in [].
